MNXR161365: Phospholipid: diacylglycerol acyltransferase (16:1(9Z)/16:1(9Z)/18:3(6Z,9Z,12Z))

Reaction: Phosphatidylethanolamine(16:1(9Z)/18:3(6Z,9Z,12Z)) (MNXM1093861) + 1,2-Diacyl-sn-glycerol (dihexadec-9-enoyl, n-C16:1) (MNXM3774) = Triacylglycerol (16:1(9Z)/16:1(9Z)/18:3(6Z,9Z,12Z)) (MNXM1094198) + a 1-acyl-sn-glycero-3-phosphoethanolamine (n-C16:1) (MNXM6601)
Not balanced or not checked.

The same reaction in each source database:
- BiGG PLDAGAT_HDE_HDE_GLNA_PE_11_c (Phospholipid: diacylglycerol acyltransferase (16:1(9Z)/16:1(9Z)/18:3(6Z,9Z,12Z))): 1-Acyl-sn-glycero-3-phosphoethanolamine (n-C16:1) + Triacylglycerol (16:1(9Z)/16:1(9Z)/18:3(6Z,9Z,12Z)) = 1,2-Diacyl-sn-glycerol (dihexadec-9-enoyl, n-C16:1) + Phosphatidylethanolamine(16:1(9Z)/18:3(6Z,9Z,12Z))
